Data on one enzyme class from the literature (BRENDA)
Reaction: ATP + ribose 5-phosphate + NH3 = ADP + phosphate + 5-phosphoribosylamine

Reem, G.H. Enzymatic synthesis of 5'-phosphoribosylamine from ribose 5-phosphate and ammonia, an alternate first step in purine biosynthesis (1968), J. Biol. Chem., 243, 5695-5701.
Organisms: Anas platyrhynchos, Gallus gallus, Pigeon
Natural substrates and products: ATP + ribose 5-phosphate + NH4+ -> ? (alternate pathway to the reaction catalyzed by ribosyldiposphate 5'-phosphate amidotransferase, EC 2.4.2.14, for the enzymic formation of 5-phosphoribosylamine) [Gallus gallus, Pigeon, Anas platyrhynchos]
Substrates and products: ATP + ribose 5-phosphate + Asn -> ADP + phosphate + 5-phosphoribosylamine + Asp (far less effective than NH4+) [Gallus gallus]; ATP + ribose 5-phosphate + Gln -> ADP + phosphate + 5-phosphoribosylamine + Glu (far less effective than NH4+) [Gallus gallus]; ATP + ribose 5-phosphate + NH4+ -> ADP + phosphate + 5-phosphoribosylamine [Gallus gallus, Pigeon, Anas platyrhynchos]
Inhibitors (-): ribose 5-phosphate (inhibition above 0.0125 M) [Gallus gallus]
KM: 1.8 mM for 5-O-phosphono-D-ribofuranose [Gallus gallus]; 6.3 mM for NH4+ [Gallus gallus]
Source tissue: liver [Gallus gallus, Pigeon, Anas platyrhynchos]
Thermal stability: 80 °C (5 min, inactivation) [Gallus gallus]
Storage: -18°C, stable for several months [Gallus gallus]
Purification: partial [Gallus gallus]

Le Gal, M.L.; de Gal, Y.; Roche, J.; Hedegaard, J. Purine biosynthesis: enzymatic formation of ribosylamine-5-phosphate from ribose-5-phosphate and ammonia (1967), Biochem. Biophys. Res. Commun., 27, 618-624.
Organisms: Escherichia coli
Natural substrates and products: ATP + ribose 5-phosphate + NH4+ -> ?
Substrates and products: ATP + ribose 5-phosphate + Gln -> ADP + phosphate + 5-phosphoribosylamine + Glu; ATP + ribose 5-phosphate + NH4+ -> ADP + phosphate + 5-phosphoribosylamine
Inhibitors (-): 6-diazo-5-oxo-L-norleucine; AMP; EDTA; GMP; Methylthioinosine

Westby, C.A.; Tsai, W.C. De novo purine synthesis in vegetative cells and myxospores (1974), J. Bacteriol., 117, 1099-1107.
Organisms: Myxococcus xanthus, Salmonella enterica subsp. enterica serovar Typhimurium
Substrates and products: ATP + ribose 5-phosphate + NH4+ -> ADP + phosphate + 5-phosphoribosylamine [Salmonella enterica subsp. enterica serovar Typhimurium, Myxococcus xanthus]
Inhibitors (-): 3',5'-cAMP [Myxococcus xanthus]; AMP [Myxococcus xanthus]; GMP [Myxococcus xanthus]
Source tissue: vegetative [Myxococcus xanthus]

Holmes, E.W.; King, G.L.; Leyva, A.; Singer, S.C. A purine auxotroph deficient in phosphoribosylpyrophosphate amidotransferase and phosphoribosylpyrophosphate aminotransferase activities with normal activity of ribose-5-phosphate aminotransferase (1976), Proc. Natl. Acad. Sci. USA, 73, 2458-2461.
Organisms: Cricetulus griseus
Natural substrates and products: ATP + ribose 5-phosphate + NH4+ -> ? (the enzyme does not play a significant role in the intracellular synthesis of 5-phosphoribosylamine in the Chinese hamster fibroblast cell line)
Substrates and products: ATP + ribose 5-phosphate + carbamoylphosphate -> ADP + phosphate + 5-phosphoribosylamine + formate; ATP + ribose 5-phosphate + NH4+ -> ADP + phosphate + 5-phosphoribosylamine
Source tissue: fibroblast (wild-type and mutant cell line deficient in phosphoribosyldiphosphate amidotransferase and phosphoribosyldiphosphate aminotransferase activities with normal activity of ribose-5-phosphate aminotransferase activities)

Enzyme: EC 6.3.4.7: ribose-5-phosphate-ammonia ligase.
Class: Ligases > Forming carbon-nitrogen bonds > Other carbon-nitrogen ligases
Synonyms: 5-Phosphoribosylamine synthetase, Ribose 5-phosphate aminotransferase, ammonia-ribose 5-phosphate aminotransferase, Synthetase, phosphoribosylamine
KEGG pathways: Purine metabolism